salicylate glucosides biosynthesis II (MetaCyc pathway; reactions matched in BKMS-react)

1. salicylate + NADH + H+ + O2 = 2,5-dihydroxybenzoate + NAD+ + H2O
   enzyme: salicylate 5-hydroxylase (EC 1.14.13.172)
   note: NADPH (see R07710); natural substrates
   ids: KEGG R07709; MetaCyc RXN-10446; BRENDA BR50516
2. UDP-alpha-D-glucose + gentisate = 2,5-dihydroxybenzoate 5-O-beta-D-glucoside + UDP + H+
   enzyme:  (EC 2.4.1)
   note: natural substrates
   ids: MetaCyc RXN-11705
Gene names in square brackets are Swiss-Prot proteins with that EC number.